# FER
Type: protein
Organism: Homo sapiens
Identifier: P16591
Protein name: Tyrosine-protein kinase Fer

Curated causal relations that act on it:
1. FER (Tyrosine-protein kinase Fer) up-regulates the activity of FER by phosphorylation at Tyr714 (RQEDGGVySSSGLKQ).
  Evidence (PMID 10998246; Chlorocebus aethiops): P94fer undergoes autophosphorylation in-trans in vivo and that oligomerization mediates this process. the N-terminal sequences of the FER tyrosine kinases direct their different cellular autophosphorylation states, thereby dictating their different cellular functions.
  Evidence (PMID 19159681; in vitro): Mutation analysis unveiled a tyrosine (Tyr(616)) embedded in the Hsp90 recognition loop, which is required for the kinase activity of Fer. Replacement of this tyrosine by phenylalanine (Y616F) disabled the auto-phosphorylation activity of Fer and abolished its ability to phosphorylate Stat3.
2. HSP90AA1 (Heat shock protein HSP 90-alpha) down-regulates the activity of FER by phosphorylation at Tyr714 (RQEDGGVySSSGLKQ).
  Evidence (PMID 19159681; Homo sapiens, HEK-293T cell): Hsp90 and tyrosine616 are required for Fer tyrosine kinase activity.Taken together, our findings underscore the importance of Hsp90 and the residue, tyrosine616, which resides in the Hsp90 recognition loop, in maintaining Fer tyrosine kinase activity.